XMP biosynthesis via de novo pathway in Staphylococcus aureus (strain N315)

Class: Purine metabolism

Sub-pathway: XMP from IMP
Step 1 of 1: Inosine-5'-monophosphate dehydrogenase, gene guaB (SA0375), UniProt P99106, EC 1.1.1.205
  IMP + NAD(+) + H2O = XMP + NADH + H(+) [RHEA:11708]
  Cofactors: K(+)
  Regulation: Mycophenolic acid (MPA) is a non-competitive inhibitor that prevents formation of the closed enzyme conformation by binding to the same site as the amobile flap. In contrast, mizoribine monophosphate (MZP) is a competitive inhibitor that induces the closed conformation. MPA is a potent inhibitor of mammalian IMPDHs but a poor inhibitor of the bacterial enzymes. MZP is a more potent inhibitor of bacterial IMPDH.
  Function: Catalyzes the conversion of inosine 5'-phosphate (IMP) to xanthosine 5'-phosphate (XMP), the first committed and rate-limiting step in the de novo synthesis of guanine nucleotides, and therefore plays an important role in the regulation of cell growth.
  Evidence for the pathway: by sequence model
